Scott2024 - Genome-scale metabolic model of Clostridium luticellarii (BioModels MODEL2411260001): Pyruvate metabolism
Organism: Clostridium luticellarii
16 reactions and 18 genes.
The model assigns no subsystems; reactions are grouped by the KEGG pathway of their KEGG reaction, so a group may be only a fragment of its pathway.

- Acetate + ATP ⇌ Acetyl phosphate + ADP in the cytosol. Acetate kinase (EC 2.7.2.15, 2.7.2.1), encoded by CLJU_RS06265 [PRR86419.1].
- Acetyl-CoA + Phosphate ⇌ Acetyl phosphate + CoA in the cytosol. Phosphotransacetylase (EC 2.3.1.8), encoded by CLJU_RS06260 [PRR86420.1].
- D-Lactate + NAD+ → H+ + NADH + Pyruvate in the cytosol. D-lactate dehydrogenase (EC 1.1.1.28), encoded by PRR86663.1.
- ATP + Bicarbonate + Pyruvate → ADP + H+ + Oxaloacetate + Phosphate in the cytosol. Pyruvate carboxylase (EC 6.4.1.1), encoded by CLJU_RS18410 [PRR86952.1].
- ATP + Oxaloacetate → ADP + CO2 + Phosphoenolpyruvate in the cytosol. Phosphoenolpyruvate carboxykinase (EC 4.1.1.49), encoded by PRR86242.1.
- ADP + H+ + Phosphoenolpyruvate → ATP + Pyruvate in the cytosol. Pyruvate kinase (EC 2.7.1.40), encoded by CLJU_RS01595 [PRR86332.1].
- CoA + Pyruvate → Acetyl-CoA + Formate in the cytosol. Pyruvate formate lyase (EC 2.3.1.54), encoded by CLJU_RS05805 [PRR85260.1] and CLJU_RS05810 [PRR85259.1].
- 2 Acetyl-CoA ⇌ Acetoacetyl-CoA + CoA in the cytosol. Acetyl-CoA C-acetyltransferase (EC 2.3.1.9), no gene assigned.
- Acetyl-CoA + ATP + Bicarbonate → ADP + H+ + Malonyl CoA + Phosphate in the cytosol. Acetyl-CoA carboxylase (EC 6.4.1.2), encoded by CLJU_RS20735 [PRR85640.1] and CLJU_RS20740 [PRR85641.1] and CLJU_RS20745 [PRR85642.1] and CLJU_RS20755 [PRR85644.1].
- 3-Methyl-2-oxobutanoate + Acetyl-CoA + H2O → 3-Carboxy-3-hydroxy-4-methylpentanoate + CoA + H+ in the cytosol. 2-isopropylmalate synthase (EC 2.3.3.13), encoded by CLJU_RS04460 [PRR85205.1].
- Acetyl-CoA + H+ + NADH → Acetaldehyde + CoA + NAD+ in the cytosol. Acetaldehyde dehydrogenase (acetylating) (EC 1.2.1.10), encoded by PRR85740.1.
- ATP + Phosphate + Pyruvate → AMP + H+ + Phosphoenolpyruvate + Diphosphate in the cytosol. Pyruvate,phosphate dikinase. (EC 2.7.9.1), encoded by PRR84899.1.
- L-Malate + NAD+ ⇌ H+ + NADH + Oxaloacetate in the cytosol. Malate dehydrogenase (EC 1.1.1.37, 1.1.1.299), encoded by CLJU_RS12495 [PRR85912.1] or PRR86075.1.
- Fumarate + H2O ⇌ L-Malate in the cytosol. Fumarase (EC 4.2.1.2), encoded by CLJU_RS19990 [PRR86751.1].
- L-Malate + NAD+ → CO2 + NADH + Pyruvate in the cytosol. Malic enzyme (NAD) (EC 1.1.1.38, 1.1.1.39), encoded by CLJU_RS12495 [PRR85912.1].
- L-Malate + NADP+ → CO2 + NADPH + Pyruvate in the cytosol. Malic enzyme (NADP) (EC 1.1.1.40), encoded by CLJU_RS12495 [PRR85912.1] and PRR86075.1.

Genes: CLJU_RS20735, CLJU_RS20740, CLJU_RS20745, CLJU_RS20755, CLJU_RS06265, CLJU_RS04460, CLJU_RS12495, CLJU_RS18410, CLJU_RS06260, CLJU_RS01595, CLJU_RS05805, CLJU_RS05810, PRR86663.1, PRR86242.1, PRR84899.1, PRR86075.1, PRR85740.1, CLJU_RS19990